Pathway figure: Hedgehog signaling pathway
Paper: Recent Advances in the Clinical Targeting of Hedgehog/GLI Signaling in Cancer. Hao Xie, et al. Cells. 2019 May;8(5):394. PMC6562674, Figure 1
Automatic matches of the figure's words to Homo sapiens gene names (unchecked): SMO, PTCH1, GLI1, GLI2, GLI3, SUFU

Caption: Schematic of Hedgehog signaling pathway. In the absence of Hh ligand binding, the receptor PTCH1 acts as a negative regulator of Hh pathway by inhibiting SMO. When Hh ligand binds to PTCH1, it releases the inhibition of SMO. Then, SMO initiates a downstream signaling cascade leading to the activation of GLI transcription factors, which translocate to the nucleus and induce Hh pathway target gene expression. GLIa: activated GLI. GLIi: inactivated GLI.
